4-hydroxyhexan-3-amine + NAD(+) + H2O = 4-hydroxyhexan-3-one + NH4(+) + NADH + H(+)
Rhea reaction RHEA:77039

Participants:
- 4-hydroxyhexan-3-amine [4-hydroxyhexan-3-aminium]: CHEBI:195505; formula C6H16NO, charge 1; SMILES CCC([NH3+])C(O)CC
- NAD(+) [NAD(1−)]: CHEBI:57540; formula C21H26N7O14P2, charge -1; SMILES NC(=O)c1ccc[n+]([C@@H]2O[C@H](COP(=O)([O-])OP(=O)([O-])OC[C@H]3O[C@@H](n4cnc5c(N)ncnc54)[C@H](O)[C@@H]3O)[C@@H](O)[C@H]2O)c1
- H2O [water]: CHEBI:15377; formula H2O, charge 0; SMILES O
- 4-hydroxyhexan-3-one: CHEBI:18351; formula C6H12O2, charge 0; SMILES CCC(=O)C(O)CC
- NH4(+) [ammonium]: CHEBI:28938; formula H4N, charge 1; SMILES [NH4+]
- NADH [NADH(2−)]: CHEBI:57945; formula C21H27N7O14P2, charge -2; SMILES NC(=O)C1=CN([C@@H]2O[C@H](COP(=O)([O-])OP(=O)([O-])OC[C@H]3O[C@@H](n4cnc5c(N)ncnc54)[C@H](O)[C@@H]3O)[C@@H](O)[C@H]2O)C=CC1
- H(+) [hydron]: CHEBI:15378; formula H, charge 1; SMILES [H+]
Reaction SMILES (left to right): CCC([NH3+])C(O)CC.NC(=O)C1=CC=C[N+]([C@@H]2O[C@H](COP(=O)([O-])OP(=O)([O-])OC[C@H]3O[C@@H](N4C=NC5=C4N=CN=C5N)[C@H](O)[C@@H]3O)[C@@H](O)[C@H]2O)=C1.[H]O[H]>>CCC(=O)C(O)CC.[H][N+]([H])([H])[H].NC(=O)C1=CN([C@@H]2O[C@H](COP(=O)([O-])OP(=O)([O-])OC[C@H]3O[C@@H](N4C=NC5=C4N=CN=C5N)[C@H](O)[C@@H]3O)[C@@H](O)[C@H]2O)C=CC1.[H+]
Status: approved, chemically balanced.
Comment: Published in: Itoh, N., Yachi, C. and Kudome, T. Determining a novel NAD+-dependent amine dehydrogenase with a broad substrate range from Streptomyces virginiae IFO 12827: purification and characterization. Journal of Molecular Catalysis B: Enzymatic 10 (2000) 281–290. DOI:10.1016/S1381-1177(00)00111-9

Enzymes curated in Swiss-Prot (1 proteins, 1 organisms):
- Streptomyces virginiae (Streptomyces cinnamonensis): ADK75_29445, Amine dehydrogenase (A0A0L8M630; experimental)
